cis-39-C58oyl-ACP (cpd16967) in ModelSEED biochemistry

formula C69H133N2O9PRS, charge -1, mass 1197.0

Formed in:
- S-Adenosyl-L-methionine + cis-39-C57oyl-ACP <=> S-Adenosyl-homocysteine + H+ + cis-39-C58oyl-ACP (rxn13493)
Consumed in:
- AMP + 2 H+ + cis-39-C58oyl-ACP <=> ACP + cis-39-C58oyl-AMP (rxn13463)